Anthocyanin biosynthesis in Gentiana triflora (Clustered gentian)

Class: Pigment biosynthesis

Member: Anthocyanidin 3-O-glucoside 5-O-glucosyltransferase, gene 5GT7, UniProt B2NID7, EC 2.4.1.298
  an anthocyanidin 3-O-beta-D-glucoside + UDP-alpha-D-glucose = an anthocyanidin 3,5-di-O-beta-D-glucoside + UDP + 2 H(+) [RHEA:35423] PMID:18375606
  Evidence for the pathway: experimental (PMID:18375606)
Member: Flavonoid 3',5'-hydroxylase, gene CYP75A4, UniProt Q96581, EC 1.14.14.81
  a 3',5'-unsubstituted flavanone + 2 reduced [NADPH--hemoprotein reductase] + 2 O2 => a 3',5'-dihydroxyflavanone + 2 oxidized [NADPH--hemoprotein reductase] + 2 H2O + 2 H(+) [RHEA:55448]
  a 3',5'-unsubstituted flavanone + reduced [NADPH--hemoprotein reductase] + O2 => a 3'-hydroxy,5'-unsubstituted flavanone + oxidized [NADPH--hemoprotein reductase] + H2O + H(+) [RHEA:10592]
  a 3'-hydroxy,5'-unsubstituted flavanone + reduced [NADPH--hemoprotein reductase] + O2 => a 3',5'-dihydroxyflavanone + oxidized [NADPH--hemoprotein reductase] + H2O + H(+) [RHEA:18797]
  (2S)-naringenin + 2 reduced [NADPH--hemoprotein reductase] + 2 O2 => (2S)-dihydrotricetin + 2 oxidized [NADPH--hemoprotein reductase] + 2 H2O + 2 H(+) [RHEA:61104]
  (2S)-naringenin + reduced [NADPH--hemoprotein reductase] + O2 => (S)-eriodictyol + oxidized [NADPH--hemoprotein reductase] + H2O + H(+) [RHEA:61096]
  (S)-eriodictyol + reduced [NADPH--hemoprotein reductase] + O2 => (2S)-dihydrotricetin + oxidized [NADPH--hemoprotein reductase] + H2O + H(+) [RHEA:61100]
  apigenin + reduced [NADPH--hemoprotein reductase] + O2 => luteolin + oxidized [NADPH--hemoprotein reductase] + H2O + H(+) [RHEA:79895]
  luteolin + reduced [NADPH--hemoprotein reductase] + O2 => tricetin + oxidized [NADPH--hemoprotein reductase] + H2O + H(+) [RHEA:86495]
  (2R,3R)-dihydrokaempferol + 2 reduced [NADPH--hemoprotein reductase] + 2 O2 => (2R,3R)-dihydromyricetin + 2 oxidized [NADPH--hemoprotein reductase] + 2 H2O + 2 H(+) [RHEA:61108]
  (2R,3R)-dihydrokaempferol + reduced [NADPH--hemoprotein reductase] + O2 => (2R,3R)-dihydroquercetin + oxidized [NADPH--hemoprotein reductase] + H2O + H(+) [RHEA:61112]
  (2R,3R)-dihydroquercetin + reduced [NADPH--hemoprotein reductase] + O2 => (2R,3R)-dihydromyricetin + oxidized [NADPH--hemoprotein reductase] + H2O + H(+) [RHEA:61116]
  kaempferol + 2 reduced [NADPH--hemoprotein reductase] + 2 O2 => myricetin + 2 oxidized [NADPH--hemoprotein reductase] + 2 H2O + 2 H(+) [RHEA:61120]
  kaempferol + reduced [NADPH--hemoprotein reductase] + O2 => quercetin + oxidized [NADPH--hemoprotein reductase] + H2O + H(+) [RHEA:61124]
  quercetin + reduced [NADPH--hemoprotein reductase] + O2 => myricetin + oxidized [NADPH--hemoprotein reductase] + H2O + H(+) [RHEA:61128]
  Cofactors: heme
Member: Anthocyanidin 3-O-glucosyltransferase, UniProt Q96493, EC 2.4.1.115
  an anthocyanidin + UDP-alpha-D-glucose + H(+) => an anthocyanidin 3-O-beta-D-glucoside + UDP [RHEA:20093] PMID:8819318
  delphinidin + UDP-alpha-D-glucose => delphinidin 3-O-beta-D-glucoside + UDP [RHEA:61500] PMID:8819318
  pelargonidin + UDP-alpha-D-glucose => pelargonidin 3-O-beta-D-glucoside + UDP [RHEA:61504] PMID:8819318
  cyanidin + UDP-alpha-D-glucose => cyanidin 3-O-beta-D-glucoside + UDP + H(+) [RHEA:60100] PMID:8819318
